RRS1 (RRS1 ribosome biogenesis regulator homolog (S. cerevisiae))
Signalling relations curated in SPIKE. Organism: Homo sapiens.

Interacts with: APPBP2 (IP) [PMID 16189514]